Left side:
- 5-dehydro-D-gluconate (inside): CHEBI:58143; formula C6H9O7, charge -1; SMILES O=C(CO)[C@@H](O)[C@H](O)[C@@H](O)C(=O)[O-]
- H(+) [hydron] (inside): CHEBI:15378; formula H, charge 1; SMILES [H+]
Right side:
- 5-dehydro-D-gluconate (outside): CHEBI:58143; formula C6H9O7, charge -1; SMILES O=C(CO)[C@@H](O)[C@H](O)[C@@H](O)C(=O)[O-]
- H(+) [hydron] (outside): CHEBI:15378; formula H, charge 1; SMILES [H+]
Reaction SMILES (left to right): O=C(CO)[C@@H](O)[C@H](O)[C@@H](O)C(=O)[O-].[H+]>>O=C(CO)[C@@H](O)[C@H](O)[C@@H](O)C(=O)[O-].[H+]
Status: approved, transport across a membrane, chemically balanced.

Enzymes curated in Swiss-Prot (1 proteins, 1 organisms):
- Escherichia coli (strain K12): idnT, Gnt-II system L-idonate transporter (P39344; curator inference; PMID:17088549)

Literature: PMID:9658018

These participants make up RHEA:28819: 5-dehydro-D-gluconate(in) + H(+)(in) = 5-dehydro-D-gluconate(out) + H(+)(out)
Cross-references: EcoCyc TRANS-RXN0-228; MetaCyc TRANS-RXN0-228
